Malonyl-CoA biosynthesis in Campylobacter concisus (strain 13826)

Class: Lipid metabolism

Sub-pathway: malonyl-CoA from acetyl-CoA
Step 1 of 1: Acetyl-coenzyme A carboxylase carboxyl transferase subunit alpha, gene accA (Ccon26_15470), UniProt A7ZF35, EC 2.1.3.15
  N(6)-carboxybiotinyl-L-lysyl-[protein] + acetyl-CoA = N(6)-biotinyl-L-lysyl-[protein] + malonyl-CoA [RHEA:54728]
  Location: Cytoplasm
  Function: Component of the acetyl coenzyme A carboxylase (ACC) complex. First, biotin carboxylase catalyzes the carboxylation of biotin on its carrier protein (BCCP) and then the CO(2) group is transferred by the carboxyltransferase to acetyl-CoA to form malonyl-CoA.
  Evidence for the pathway: by sequence model
